TRIM39: innate immunity interactions
Curated in InnateDB. Organism: Homo sapiens.

EGR1 interacts with TRIM39 (physical association; TRIM39 dna). chromatin immunoprecipitation assay, prostate cancer cell line, PMID 19032775
TRIM39 physically associates with TRIM39 (physical association). pull down, T cell, embryonic kidney cell line, PMID 16189514; affinity chromatography technology, PMID 16189514; two hybrid, PMID 21516116
ZNF19 interacts with TRIM39 (physical association). anti tag coimmunoprecipitation, epithelial cell, embryonic kidney cell line, PMID 26186194
ZNF419 interacts with TRIM39 (physical association). anti tag coimmunoprecipitation, epithelial cell, embryonic kidney cell line, PMID 26186194
ZNF562 interacts with TRIM39 (physical association). anti tag coimmunoprecipitation, epithelial cell, embryonic kidney cell line, PMID 26186194
ZNF621 interacts with TRIM39 (physical association). anti tag coimmunoprecipitation, epithelial cell, embryonic kidney cell line, PMID 26186194
ZNF707 interacts with TRIM39 (physical association). anti tag coimmunoprecipitation, epithelial cell, embryonic kidney cell line, PMID 26186194